Decreased, Reproductive Success leads to Decrease, Population growth rate
Key event relationship 2635, AOP-Wiki
Upstream event: Decreased, Reproductive Success
Downstream event: Decrease, Population growth rate

Part of:
- 5-hydroxytryptamine transporter inhibition leading to decreased reproductive success and population decline (AOP 203)
- Inhibition of CYP7B activity leads to decreased reproductive success via decreased locomotor activity (AOP 218)
- Inhibition of CYP7B activity leads to decreased reproductive success via decreased sexual behavior (AOP 219)